Reactions and enzymes of one metabolic pathway
1. tylactone + dTDP-D-desosaminose = dTDP + 5-O-desosaminyl-tylactone
   enzyme:  (EC 2.4.1); tylactone mycaminosyltransferase (EC 2.4.1.316)
   note: natural substrates
   ids: MetaCyc RXN-16752; BRENDA BS428983
2. 5 Methylmalonyl-CoA + 2 Malonyl-CoA + (2S)-Ethylmalonyl-CoA + 7 NADPH + 7 H+ <=> 8 CoA + Tylactone + 8 CO2 + 3 H2O + 7 NADP+
   enzyme:  (EC 2.3.1); no enzyme assigned
   note: tylactone synthase,TylG1-5; natural substrates
   ids: KEGG R06448; MetaCyc RXN-15064
3. 20-deoxo-20-dihydro-12,13-deepoxyrosamicin + dioxygen + NADPH + H+ = 20-deoxo-20-dihydrorosamicin + NADP+ + H2O
   enzyme:  (EC 1.14.13)
   note: natural substrates
   ids: MetaCyc RXN-16753
4. 20-deoxo-20-dihydrorosamicin + dioxygen + NADPH + H+ = 20-dihydrorosamicin + NADP+ + H2O
   enzyme:  (EC 1.14.13)
   note: natural substrates
   ids: MetaCyc RXN-16754
5. 20-dihydrorosamicin + dioxygen + NADPH + H+ = rosamicin + NADP+ + H2O
   enzyme:  (EC 1.14.13)
   note: natural substrates
   ids: MetaCyc RXN-16755
Gene names in square brackets are Swiss-Prot proteins with that EC number.

Pathway: rosamicin biosynthesis (MetaCyc pathway; reactions matched in BKMS-react)